Reaction: ADP [side 1] + Uracil Triphosphate [side 2] = ADP [side 2] + Uracil Triphosphate [side 1]
Mass and charge balanced. Transport between compartments.
Compounds:
- ADP (MNXM40333; chebi:456216), C10H12N5O10P2, charge -3, SMILES NC1=NC=NC2=C1N=CN2[C@@H]1O[C@H](COP(=O)([O-])OP(=O)([O-])[O-])[C@@H](O)[C@H]1O
- Uracil Triphosphate (MNXM722400; seedM:cpd30014)

The same reaction in each source database:
- ModelSEED: ADP [inside] + Uracil Triphosphate [outside] = ADP [outside] + Uracil Triphosphate [inside]

Names: JM_Cre_743; JM_Cre_745

Source identifiers: ModelSEED rxn34163, ModelSEED rxn34164
MetaNetX MNXR180595
